Pathway figure: Effect of Sodium Selenite on the Metabolite Profile of Epichloë sp. Mycelia from Festuca sinensis in Solid Culture
Paper: Effect of Sodium Selenite on the Metabolite Profile of Epichloë sp. Mycelia from Festuca sinensis in Solid Culture. Lianyu Zhou, et al. Biol Trace Elem Res. 2022;200(11):4865-4879. PMC9492591, F5

Caption: Map of measured primary metabolome of Epichloë sp. mycelia. Metabolic pathway map for red, yellow, green, blue, and purple colors represented selenium concentrations of 0, 0.1, 0.2, 0.3, or 0.4 mmol/L, respectively. 3-PGA, 3-phosphoglycerate; PEP, phosphoenolpyruvate
